Automatic matches of the figure's words to Homo sapiens gene names (unchecked): NR5A2, KDR, NPPA, PPARA, APOA4, RARB, LIPC, NR2F2, APOC3, NR1H4, NRP1, SHBG, ALDH2, RBP2, PCK1, SLC9A1
Automatic matches of the figure's words to Mus musculus gene names (unchecked): Nr5a2, pl, Kdr, Nppa, Nr0b1, Ppara, Apoa4, Rarb, Lipc, Nr2f2, Apoc3, Nr1h4, Nrp1, Shbg, Aldh2, Rbp2, Pck1, Slc9a1

Caption: COUP-TFII has been reported to modulate the expression of a variety of target genes both positively and negatively. A list of COUP-TFII target genes and corresponding network pathway were generated using Ingenuity Pathway Analysis (IPA; Ingenuity Systems, www.ingenuity.com).
Paper: Multiple roles of COUP-TFII in cancer initiation and progression. Lacey M. Litchfield, et al. J Mol Endocrinol. ;49(3):R135-R148. PMC3469769, F2
Pathway figure: Multiple roles of COUP-TFII in cancer initiation and progression
